NUS1 (nuclear undecaprenyl pyrophosphate synthase 1 homolog (S. cerevisiae))
Signalling relations curated in SPIKE. Organism: Homo sapiens.

Interacts with: ATP6V0D1 (IP) [PMID 16713569]